MIN8 (SGD:S000122558)
Organism: Saccharomyces cerevisiae S288C
Type: Gene Ontology causal activity model

Annotated activities:
- MRA1 acts causally upstream of or within negative regulation of protein-containing complex assembly (occurs in mitochondrial inner membrane; input CPX-1721) [direct assay: PMID 38508182]
- MRA1 acts causally upstream of or within negative regulation of protein-containing complex assembly (occurs in mitochondrial inner membrane; input CPX-1722) [direct assay: PMID 38508182]
- MRA1 has no recorded molecular function [no data found: GO_REF:0000015]
Other statements:
- MRA1 (located in cytosol) [high throughput direct assay: PMID 26928762]
- MRA1 (located in mitochondrial inner membrane) [direct assay: PMID 38508182]